Kinetic measurements of one enzymatic reaction
Legionella pneumophila: Phosphotransferases with an alcohol group as acceptor (EC 2.7.1), ankX (Q5ZXN6), RAB1B (Q9H0U4). Source: Reversible phosphocholination of Rab proteins by Legionella pneumophila effector proteins (PMID 22307087).
  - forward direction; rate law Ping Pong; recombinant; pH 7.5, 25 °C; concentration(CDPcholine) 0 to 0.0001 M, concentration(Rab1b-GDP) 0 to 0.0003 M, concentration(unknown compound) 4e-08 to 4e-07 M, Km(CDPcholine) 0.000254 ± 7.6e-05 M, Km(Rab1b-GDP) 0.000122 ± 2.3e-05 M, kcat 27.4 ± 2.3 s^-1
Legionella pneumophila: Phosphotransferases with an alcohol group as acceptor (EC 2.7.1), RAB1B (Q9H0U4), ankX (Q5ZXN6). Source: Reversible phosphocholination of Rab proteins by Legionella pneumophila effector proteins (PMID 22307087).
  - forward direction
  - forward direction; recombinant; pH 7.5, 25 °C; kcat/Km(Rab1b-GDP) 2.4e+05 M^-1 s^-1, kcat 0.096 s^-1, concentration(Rab1b-GDP) 1e-05 M, concentration(unknown compound) 4e-07 M, concentration(CDPcholine) 0.001 M

Reaction: CDPcholine + Rab1b-GDP <-> CMP + O-Phosphocholine-Rab1b-GDP (SABIO-RK)